Pathway: peptidoglycan biosynthesis
Organism: Rickettsia bellii (strain RML369-C)

Class: Cell wall biogenesis

Member: D-alanine--D-alanine ligase, gene ddl (RBE_0961), UniProt Q1RHX2, EC 6.3.2.4
  2 D-alanine + ATP = D-alanyl-D-alanine + ADP + phosphate + H(+) [RHEA:11224]
  Cofactors: Mg(2+), Mn(2+)
  Location: Cytoplasm
  Function: Cell wall formation.
  Evidence for the pathway: by sequence model
Member: Phospho-N-acetylmuramoyl-pentapeptide-transferase, gene mraY (RBE_0854), UniProt Q1RI79, EC 2.7.8.13
  UDP-N-acetyl-alpha-D-muramoyl-L-alanyl-gamma-D-glutamyl-meso-2,6-diaminopimeloyl-D-alanyl-D-alanine + di-trans,octa-cis-undecaprenyl phosphate = di-trans,octa-cis-undecaprenyl diphospho-N-acetyl-alpha-D-muramoyl-L-alanyl-D-glutamyl-meso-2,6-diaminopimeloyl-D-alanyl-D-alanine + UMP [RHEA:28386]
  Cofactors: Mg(2+)
  Location: Cell inner membrane; Multi-pass membrane protein
  Function: Catalyzes the initial step of the lipid cycle reactions in the biosynthesis of the cell wall peptidoglycan: transfers peptidoglycan precursor phospho-MurNAc-pentapeptide from UDP-MurNAc-pentapeptide onto the lipid carrier undecaprenyl phosphate, yielding undecaprenyl-pyrophosphoryl-MurNAc-pentapeptide, known as lipid I.
  Evidence for the pathway: by sequence model
Member: Penicillin-binding protein 1A, gene mrcA (RBE_0108), UniProt Q1RKC5, EC 2.4.99.28, 3.4.16.4
  [GlcNAc-(1->4)-Mur2Ac(oyl-L-Ala-gamma-D-Glu-L-Lys-D-Ala-D-Ala)](n)-di-trans,octa-cis-undecaprenyl diphosphate + beta-D-GlcNAc-(1->4)-Mur2Ac(oyl-L-Ala-gamma-D-Glu-L-Lys-D-Ala-D-Ala)-di-trans,octa-cis-undecaprenyl diphosphate = [GlcNAc-(1->4)-Mur2Ac(oyl-L-Ala-gamma-D-Glu-L-Lys-D-Ala-D-Ala)](n+1)-di-trans,octa-cis-undecaprenyl diphosphate + di-trans,octa-cis-undecaprenyl diphosphate + H(+) [RHEA:23708]
  Preferential cleavage: (Ac)2-L-Lys-D-Ala-|-D-Ala. Also transpeptidation of peptidyl-alanyl moieties that are N-acyl substituents of D-alanine.
  Location: Cell inner membrane; Single-pass type II membrane protein
Member: UDP-N-acetylglucosamine 1-carboxyvinyltransferase, gene murA (RBE_0994), UniProt Q1RHT9, EC 2.5.1.7
  phosphoenolpyruvate + UDP-N-acetyl-alpha-D-glucosamine = UDP-N-acetyl-3-O-(1-carboxyvinyl)-alpha-D-glucosamine + phosphate [RHEA:18681]
  Location: Cytoplasm
  Function: Cell wall formation. Adds enolpyruvyl to UDP-N-acetylglucosamine.
  Evidence for the pathway: by sequence model
Member: UDP-N-acetylenolpyruvoylglucosamine reductase, gene murB (RBE_0962), UniProt Q1RHX1, EC 1.3.1.98
  UDP-N-acetyl-alpha-D-muramate + NADP(+) = UDP-N-acetyl-3-O-(1-carboxyvinyl)-alpha-D-glucosamine + NADPH + H(+) [RHEA:12248]
  Cofactors: FAD
  Location: Cytoplasm
  Function: Cell wall formation.
  Evidence for the pathway: by sequence model
Member: UDP-N-acetylmuramate--L-alanine ligase, gene murC (RBE_0963), UniProt Q1RHX0, EC 6.3.2.8
  UDP-N-acetyl-alpha-D-muramate + L-alanine + ATP = UDP-N-acetyl-alpha-D-muramoyl-L-alanine + ADP + phosphate + H(+) [RHEA:23372]
  Location: Cytoplasm
  Evidence for the pathway: by sequence model
Member: UDP-N-acetylmuramoylalanine--D-glutamate ligase, gene murD (RBE_0881), UniProt Q1RI52, EC 6.3.2.9
  UDP-N-acetyl-alpha-D-muramoyl-L-alanine + D-glutamate + ATP = UDP-N-acetyl-alpha-D-muramoyl-L-alanyl-D-glutamate + ADP + phosphate + H(+) [RHEA:16429]
  Location: Cytoplasm
  Evidence for the pathway: by sequence model
Member: UDP-N-acetylmuramoyl-L-alanyl-D-glutamate--2,6-diaminopimelate ligase, gene murE (RBE_0852), UniProt Q1RI81, EC 6.3.2.13
  UDP-N-acetyl-alpha-D-muramoyl-L-alanyl-D-glutamate + meso-2,6-diaminopimelate + ATP = UDP-N-acetyl-alpha-D-muramoyl-L-alanyl-gamma-D-glutamyl-meso-2,6-diaminopimelate + ADP + phosphate + H(+) [RHEA:23676]
  Cofactors: Mg(2+)
  Location: Cytoplasm
  Evidence for the pathway: by sequence model
Member: UDP-N-acetylglucosamine--N-acetylmuramyl-(pentapeptide) pyrophosphoryl-undecaprenol N-acetylglucosamine transferase, gene murG (RBE_0878), UniProt Q1RI55, EC 2.4.1.227
  di-trans,octa-cis-undecaprenyl diphospho-N-acetyl-alpha-D-muramoyl-L-alanyl-D-glutamyl-meso-2,6-diaminopimeloyl-D-alanyl-D-alanine + UDP-N-acetyl-alpha-D-glucosamine = di-trans,octa-cis-undecaprenyl diphospho-[N-acetyl-alpha-D-glucosaminyl-(1->4)]-N-acetyl-alpha-D-muramoyl-L-alanyl-D-glutamyl-meso-2,6-diaminopimeloyl-D-alanyl-D-alanine + UDP + H(+) [RHEA:31227]
  Location: Cell inner membrane; Peripheral membrane protein; Cytoplasmic side
  Function: Cell wall formation. Catalyzes the transfer of a GlcNAc subunit on undecaprenyl-pyrophosphoryl-MurNAc-pentapeptide (lipid intermediate I) to form undecaprenyl-pyrophosphoryl-MurNAc-(pentapeptide)GlcNAc (lipid intermediate II).
  Evidence for the pathway: by sequence model
